Thermodynamics of the reactions of urocanate hydratase (EC 4.2.1.49), NIST TECRDB

urocanate(aq) + H2O(l) = 4,5-dihydro-4-oxo-5-imidazolepropanoate(aq)
  Cohn M.S.; Lynch M.C.; Phillips A.T.; Biochim. Biophys. Acta; 337 444 (1975). Method: spectrophotometry. Buffer: potassium phosphate (0.025 mol dm-3).
  - K' 35.5, T 277.15 K, pH 7.5, rating A
  - K' 49.1, T 288.15 K, pH 7.5, rating A
  - K' 58.2, T 293.15 K, pH 7.5, rating A
  - K' 69.8, T 298.15 K, pH 7.5, rating A
  - K' 91.2, T 310.15 K, pH 7.5, rating A